Organism: Homo sapiens

Regulation collected from pathway and interaction resources:
1. MARK3 (MAP/microtubule affinity-regulating kinase 3) acts on [this gene product] [HPRD, PhosphoPoint, SPIKE; PMID 16169070, 17145710]
2. ATM (Serine-protein kinase ATM) acts on [this gene product] [SPIKE; PMID 17525332]
3. Binding partners, no direction known: SNW1 [HINT, HuRI; PMID 33961781]

Intercellular roles and location: intracellular

Target: SAAL1
Identifier: Q96ER3
Protein name: Protein SAAL1